MNXR154040: 4-phospho-D-erythronate 2-oxidoreductase (NAD)

Reaction: 2-Oxo-3-hydroxy-4-phosphobutanoate (MNXM1091724) + NADH (MNXM10) = 4-Phospho-D-erythronate (MNXM1091975) + NAD(+) (MNXM8)
Not balanced or not checked.
Compounds:
- 2-Oxo-3-hydroxy-4-phosphobutanoate (MNXM1091724; biggM:2o3h4pbut)
- NADH (MNXM10; chebi:57945), C21H27N7O14P2, charge -2, SMILES NC(=O)C1=CN([C@@H]2O[C@H](COP(=O)([O-])OP(=O)([O-])OC[C@H]3O[C@@H](N4C=NC5=C4N=CN=C5N)[C@H](O)[C@@H]3O)[C@@H](O)[C@H]2O)C=CC1
- 4-Phospho-D-erythronate (MNXM1091975; biggM:4pen)
- NAD(+) (MNXM8; chebi:57540), C21H26N7O14P2, charge -1, SMILES NC(=O)C1=CC=C[N+]([C@@H]2O[C@H](COP(=O)([O-])OP(=O)([O-])OC[C@H]3O[C@@H](N4C=NC5=C4N=CN=C5N)[C@H](O)[C@@H]3O)[C@@H](O)[C@H]2O)=C1

The same reaction in each source database:
- BiGG 4PEOR (4-phospho-D-erythronate 2-oxidoreductase (NAD)): H+ + Nicotinamide adenine dinucleotide - reduced + 2-Oxo-3-hydroxy-4-phosphobutanoate = Nicotinamide adenine dinucleotide + 4-Phospho-D-erythronate
